Pathway: 3-deoxy-D-manno-octulosonate biosynthesis
Organism: Aliivibrio salmonicida (strain LFI1238) (Vibrio salmonicida (strain LFI1238))

Class: Carbohydrate biosynthesis

Sub-pathway: 3-deoxy-D-manno-octulosonate from D-ribulose 5-phosphate
Step 2 of 3: 2-dehydro-3-deoxyphosphooctonate aldolase, gene kdsA (VSAL_I0794), UniProt B6EHH9, EC 2.5.1.55
  D-arabinose 5-phosphate + phosphoenolpyruvate + H2O = 3-deoxy-alpha-D-manno-2-octulosonate-8-phosphate + phosphate [RHEA:14053]
  Location: Cytoplasm
  Evidence for the pathway: by sequence model
